# C1c-C4a:C1c-*:C1a+O1a-C1a+O4a
KEGG reaction class RC00372 (atom-type changes at the reaction centre, the different atoms and the matched atoms)

Substrate-product pairs:
Acetaldehyde / L-Threonine
Acetaldehyde / D-Threonine
Acetaldehyde / L-Allothreonine
Acetaldehyde / D-Allothreonine

Reactions:
L-Threonine <=> Glycine + Acetaldehyde (R00751)
L-Allothreonine <=> Glycine + Acetaldehyde (R06171)
L-Threonine + Fluoroacetaldehyde <=> Acetaldehyde + 4-Fluoro-L-threonine (R07247)
D-Threonine <=> Glycine + Acetaldehyde (R08195)
D-Allothreonine <=> Glycine + Acetaldehyde (R08196)

Pathways:
D-Amino acid metabolism (rn00470)

Orthologs:
threonine aldolase [EC:4.1.2.48] (K01620)
D-threonine aldolase [EC:4.1.2.42] (K19967)
L-allo-threonine aldolase [EC:4.1.2.49] (K20801)
